MNXR167235: reaction in the MetaNetX namespace

Reaction: 2 Fe(II)-[cytochrome b5] + tetradecanoyl-CoA + O2 = 2 Fe(III)-[cytochrome b5] + (9Z)-tetradecenoyl-CoA + 2 H2O
Not balanced or not checked.
Compounds:
- Fe(II)-[cytochrome b5] (MNXM1090125; rheaG:10438)
- tetradecanoyl-CoA (MNXM1104283; chebi:57385), C35H58N7O17P3S, charge -4, SMILES CCCCCCCCCCCCCC(=O)SCCNC(=O)CCNC(=O)[C@H](O)C(C)(C)COP(=O)([O-])OP(=O)([O-])OC[C@H]1O[C@@H](N2C=NC3=C2N=CN=C3N)[C@H](O)[C@@H]1OP(=O)([O-])[O-]
- O2 (MNXM735438; chebi:15379), O2, charge 0, SMILES O=O
- Fe(III)-[cytochrome b5] (MNXM1090126; rheaG:10439)
- (9Z)-tetradecenoyl-CoA (MNXM1103805; chebi:65060), C35H56N7O17P3S, charge -4, SMILES CCCC/C=C\CCCCCCCC(=O)SCCNC(=O)CCNC(=O)[C@H](O)C(C)(C)COP(=O)([O-])OP(=O)([O-])OC[C@H]1O[C@@H](N2C=NC3=C2N=CN=C3N)[C@H](O)[C@@H]1OP(=O)([O-])[O-]
- H2O (WATER; mnx:WATER), H2O, charge 0, SMILES [H]O[H]

The same reaction in each source database:
- Rhea 36939: tetradecanoyl-CoA + 2 Fe(II)-[cytochrome b5] + O2 + 2 H(+) = (9Z)-tetradecenoyl-CoA + 2 Fe(III)-[cytochrome b5] + 2 H2O
